Pathway figure: CD200-CD200R interaction in tumor microenvironment
Paper: CD200-CD200R pathway in the regulation of tumor immune microenvironment and immunotherapy. Jin-Qing Liu, et al. Adv Exp Med Biol. ;1223:155-165. PMC7339106, F2

Caption: In the TME, CD200 is mainly expressed in some types of cancer cells, activated immune cells such as T cells, and endothelial cells, while CD200R is predominantly expressed in myeloid cells such as TAMs, MDSCs and DCs. Tregs also express significant levels of CD200R. Interactions among these cell types in TME are likely to determine the outcome of the tumor associated inflammation and immune response, and subsequently affect tumor growth and metastasis.
